Curated chemical-gene interactions, Comparative Toxicogenomics Database
Organism: Rattus norvegicus

The compound results in decreased activity of protein:
- Asic1 (PMID 11588175)
- Cyp17a1 (PMID 31184881)
- Faah (PMID 12751821)
- Ptgs1 (PMID 9233713)
- Ptgs2 (PMID 9258749)

The compound results in decreased expression of mRNA:
- Akr1c14, Lhcgr, Srd5a1 (PMID 31184881)

The compound results in decreased expression of protein:
- Akr1c14, Lhcgr, Srd5a1 (PMID 31184881)

The compound results in increased expression of protein:
- Icam1 (PMID 16020654)

The compound results in increased expression of mRNA:
- Nos2 (PMID 16944022)

Interactions in context:
- the compound inhibits the reaction [APP protein results in increased uptake of Calcium] (PMID 18648507)
- Dinoprostone inhibits the reaction [the compound inhibits the reaction [Histamine results in increased secretion of CALCA protein]] (PMID 14991081)
- Dinoprostone inhibits the reaction [the compound inhibits the reaction [Serotonin results in increased secretion of CALCA protein]] (PMID 14991081)
- the compound inhibits the reaction [Adenosine Triphosphate promotes the reaction [Protons results in increased secretion of CALCA protein]] (PMID 12044622)
- the compound inhibits the reaction [CALCA protein results in increased susceptibility to Nitroprusside] (PMID 8581270)
- the compound inhibits the reaction [Histamine promotes the reaction [[KNG1 protein co-treated with Serotonin] results in increased secretion of CALCA protein]] (PMID 11166334)
- the compound inhibits the reaction [Histamine results in increased secretion of CALCA protein] (PMID 14991081)
- the compound inhibits the reaction [[KNG1 protein co-treated with Serotonin co-treated with Histamine] results in increased secretion of CALCA protein] (PMID 12791437)
- the compound inhibits the reaction [Serotonin results in increased secretion of CALCA protein] (PMID 14991081)
- the compound inhibits the reaction [Carrageenan results in increased expression of FOS protein] (PMID 11164833)
- the compound promotes the reaction [Urethane inhibits the reaction [Carrageenan results in increased expression of FOS protein]] (PMID 11164833)
- Urethane inhibits the reaction [the compound inhibits the reaction [Carrageenan results in increased expression of FOS protein]] (PMID 11164833)
- the compound inhibits the reaction [[KNG1 protein co-treated with Serotonin co-treated with Histamine] results in increased abundance of Dinoprostone] (PMID 12791437)
- the compound inhibits the reaction [[Serotonin co-treated with Histamine] promotes the reaction [KNG1 protein results in increased abundance of Dinoprostone]] (PMID 11166334)
- the compound inhibits the reaction [LHB protein results in increased chemical synthesis of Androstane-3,17-diol] (PMID 31184881)
- the compound inhibits the reaction [LHB protein results in increased chemical synthesis of Testosterone] (PMID 31184881)
- the compound inhibits the reaction [Lipopolysaccharides results in increased expression of NOS2 mRNA] (PMID 8528547)
- the compound inhibits the reaction [Zymosan results in increased expression of PTGS2 mRNA] (PMID 11099482)
- the compound inhibits the reaction [Zymosan results in increased expression of PTGS2 protein] (PMID 11099482)
- the compound inhibits the reaction [Zymosan results in increased localization of and results in increased activity of RELA protein] (PMID 11291649)
- UGT2B1 protein results in increased glucuronidation of the compound (PMID 8302279)

Effects on cell and tissue processes:
- [the compound results in increased negative regulation of oxidoreductase activity] which results in decreased 3-beta-hydroxy-delta5-steroid dehydrogenase activity, in Testis, Microsomes (PMID 31184881)
- the compound inhibits the reaction [8-Bromo Cyclic Adenosine Monophosphate results in increased androgen biosynthetic process], in Leydig Cells, Cells, Cultured (PMID 31184881)
- the compound inhibits the reaction [[8-Bromo Cyclic Adenosine Monophosphate results in increased androgen biosynthetic process] which results in increased chemical synthesis of Androstane-3,17-diol], in Leydig Cells, Cells, Cultured (PMID 31184881)
- the compound inhibits the reaction [[8-Bromo Cyclic Adenosine Monophosphate results in increased androgen biosynthetic process] which results in increased chemical synthesis of Testosterone], in Leydig Cells, Cells, Cultured (PMID 31184881)
- the compound inhibits the reaction [Dihydrotestosterone results in increased androgen biosynthetic process], in Leydig Cells, Cells, Cultured (PMID 31184881)
- the compound inhibits the reaction [[Dihydrotestosterone results in increased androgen biosynthetic process] which results in increased chemical synthesis of Androstane-3,17-diol], in Leydig Cells, Cells, Cultured (PMID 31184881)
- the compound inhibits the reaction [Pregnenolone results in increased androgen biosynthetic process], in Leydig Cells, Cells, Cultured (PMID 31184881)
- the compound inhibits the reaction [[Pregnenolone results in increased androgen biosynthetic process] which results in increased chemical synthesis of Androstane-3,17-diol], in Leydig Cells, Cells, Cultured (PMID 31184881)
- the compound inhibits the reaction [Progesterone results in increased androgen biosynthetic process], in Leydig Cells, Cells, Cultured (PMID 31184881)
- the compound inhibits the reaction [[Progesterone results in increased androgen biosynthetic process] which results in increased chemical synthesis of Androstane-3,17-diol], in Leydig Cells, Cells, Cultured (PMID 31184881)
- the compound inhibits the reaction [Testosterone results in increased androgen biosynthetic process], in Leydig Cells, Cells, Cultured (PMID 31184881)
- the compound inhibits the reaction [[Testosterone results in increased androgen biosynthetic process] which results in increased chemical synthesis of Androstane-3,17-diol], in Leydig Cells, Cells, Cultured (PMID 31184881)
- the compound results in decreased androgen biosynthetic process, in Leydig Cells, Cells, Cultured (PMID 31184881)
- the compound inhibits the reaction [Arachidonic Acid results in decreased cell population proliferation], in Jejunum, Epithelial Cells (PMID 6436837)
- the compound inhibits the reaction [Arachidonic Acid results in decreased cell population proliferation], in Colon (PMID 6436837)
- the compound results in increased negative regulation of oxidoreductase activity, in Testis, Microsomes (PMID 31184881)
- the compound results in increased positive regulation of apoptotic process, in Leydig Cells, Cells, Cultured (PMID 31184881)
- the compound results in increased positive regulation of reactive oxygen species biosynthetic process, in Leydig Cells, Cells, Cultured (PMID 31184881)
- [the compound results in increased positive regulation of reactive oxygen species biosynthetic process] which results in decreased chemical synthesis of Androstane-3,17-diol, in Leydig Cells, Cells, Cultured (PMID 31184881)
- [the compound results in increased positive regulation of reactive oxygen species biosynthetic process] which results in decreased chemical synthesis of Testosterone, in Leydig Cells, Cells, Cultured (PMID 31184881)

Compound: Flurbiprofen (MeSH D005480)
